DDX42: pathway-derived functional interactions
Reactome functional interaction network. Organism: Homo sapiens.

- DDX42 acts on [catalysis, same complex, shared input] ACIN1, AQR, BCAS2, BUD13, BUD31, CCDC12, CDC5L, CRNKL1, CTNNBL1, CWC15, CWC22, CWC25, CWC27, DHX16, DHX38, EIF4A3, GPKOW, HSPA8, ISY1, MFAP1, PLRG1, PNN, PPIE, PPIL1, PPIL2, PPIL3, PRCC, PRPF19, PRPF38A, RBM22, RBMX2, RNF113A, RNPS1, SAP18, SNIP1, SNW1, UBL5, WBP4, XAB2, ZMAT2, ZNF830.
- DDX42 acts on [catalysis, shared input] CASC3, DHX35, GPATCH1, MAGOH, MAGOHB, NSRP1, PPIG, PPIL4, PPWD1, RBM8A, SYF2, UPF3B, WDR70, YJU2.
- DDX42 acts on and is acted on by [catalysis, same complex, shared input] PQBP1, WBP11.
- DDX42 is acted on by [catalysis, same complex, shared input] DDX5, DHX9, FUS, GTF2F1, GTF2F2, HNRNPA1, HNRNPA2B1, HNRNPA3, HNRNPC, HNRNPD, HNRNPF, HNRNPH1, HNRNPH2, HNRNPK, HNRNPL, HNRNPM, HNRNPR, HNRNPU, HTATSF1, NCBP1, NCBP2, PCBP1, PCBP2, POLR2A, POLR2B, POLR2C, POLR2D, POLR2E, POLR2F, POLR2G, POLR2H, POLR2I, POLR2J, POLR2K, POLR2L, PRPF40A, PTBP1, RBM10, RBM25, RBM39, RBMX, SNRNP70, SNRPA, SNRPB, SNRPC, SNRPD1, SNRPD2, SNRPD3, SNRPE, SNRPF, SNRPG, SRRM2, SRRT, SRSF1, SRSF10, SRSF11, SRSF12, SRSF2, SRSF3, SRSF4, SRSF5, SRSF6, SRSF7, SRSF8, SRSF9, SUGP1, TRA2B, U2AF1, U2AF1L4, U2AF2, YBX1.
- DDX42 is acted on by [catalysis, shared input] LUC7L3, RBM7, SF1.
- DDX42 is acted on by [expression control] MYC.
- DDX42 is functionally linked, without direction, to [same complex, shared input] ALYREF, CCAR1, CDC40, DDX23, DDX39B, DNAJC8, EFTUD2, IK, LSM2, LSM3, LSM4, LSM5, LSM6, LSM7, LSM8, MTREX, PDCD7, PPIH, PPP1R8, PRP4K, PRPF3, PRPF31, PRPF4, PRPF6, PRPF8, RBM42, RBM5, SART1, SMU1, SNRNP200, SNRNP25, SNRNP27, SNRNP35, SNRNP40, SNRNP48, SNU13, SRRM1, TCERG1, TXNL4A, USP39, ZRSR2.
- DDX42 is functionally linked, without direction, to [same complex] CD2BP2, CHERP, CLP1, CPSF1, CPSF2, CPSF3, CPSF4, CPSF6, CPSF7, CSTF1, CSTF2, CSTF2T, CSTF3, DDX46, DHX15, ELAVL1, ELAVL2, FIP1L1, HNRNPA0, HNRNPUL1, NUDT21, PABPN1, PAPOLA, PCF11, PHF5A, PUF60, RBM17, RNPC3, SF3A1, SF3A2, SF3A3, SF3B1, SF3B2, SF3B3, SF3B4, SF3B5, SF3B6, SMNDC1, SNRPA1, SNRPB2, SNRPN, SYMPK, U2SURP, WDR33, ZCRB1, ZMAT5.